MNXR207073: reaction in the MetaNetX namespace

Reaction: PMF (MNXM01) [side 1] + Valyl-Lysyl-Tyrosine (MNXM1560797) [side 1] = PMF (MNXM01) [side 2] + Valyl-Lysyl-Tyrosine (MNXM1560797) [side 2]
Mass and charge balanced. Transport between compartments.
Compounds:
- PMF (MNXM01; mnx:PMF), H, charge 1, SMILES [H+]
- Valyl-Lysyl-Tyrosine (MNXM1560797; vmhM:vallystyr), C20H33N4O5, charge 1, SMILES CC(C)C(N)C(O)=NC(CCCC[NH3+])C(O)=NC(CC1=CC=C(O)C=C1)C(=O)O

The same reaction in each source database:
- VMH VALLYSTYRt: h [extracellular] + Valyl-Lysyl-Tyrosine [extracellular] => h [cytosol] + Valyl-Lysyl-Tyrosine [cytosol]
